MetaCyc pathway: superpathway of sulfur oxidation (Acidianus ambivalens)

15 reactions in ModelSEED biochemistry, ordered through shared intermediates.

1. rxn17277 | thiosulfate:quinone oxidoreductase | 2 H2S2O3 + Quinones <=> Tetrathionate + Reduced-Quinones | EC 1.8.5.2
2. rxn46239 | unnamed reaction | Tetrathionate + Acceptor + 2 L-Cysteine-Desulfurases <=> Donor-H2 + 2 DsrE3A-L-cysteine-S-thiosulfonates
3. rxn44150 | unnamed reaction | DsrE3A-L-cysteine-S-thiosulfonates <=> TusA-L-cysteine-S-thiosulfonates
4. rxn41240 | unnamed reaction | 3 H2O + Acceptor + TusA-L-cysteine-S-thiosulfonates <=> 3 H+ + 2 Sulfite + Donor-H2 + L-Cysteine-Desulfurases
5. rxn19074 | adenylyl-sulfate reductase | AMP + 2 H+ + Sulfite + Acceptor <=> APS + Donor-H2 | EC 1.8.99.2
6. rxn00380 | ADP:sulfate adenylyltransferase | Phosphate + APS => ADP + Sulfate + H+ | EC 2.7.7.5; dG'0 -12.0 +/- 0.4 kcal/mol (eQuilibrator)
7. rxn35651 | thiosulfate:quinone oxidoreductase | 2 H2S2O3 + Vitamin K1 <=> Tetrathionate + Phytonadiol | EC 1.8.5.2
8. rxn35652 | thiosulfate:quinone oxidoreductase | 2 H2S2O3 + p-Benzosemiquinone <=> H+ + Quinol + Tetrathionate | EC 1.8.5.2
9. rxn35653 | thiosulfate:quinone oxidoreductase | 2 H2S2O3 + 2-Demethylmenaquinone 8 <=> Tetrathionate + 2-Demethylmenaquinol 8 | EC 1.8.5.2
10. rxn35654 | thiosulfate:quinone oxidoreductase | 2 H2S2O3 + Demethylphylloquinone <=> Tetrathionate + 3-phytyl-1,4-naphtoquinol | EC 1.8.5.2
11. rxn35655 | thiosulfate:quinone oxidoreductase | 2 H2S2O3 + Ubiquinone-8 <=> Tetrathionate + Ubiquinol-8 | EC 1.8.5.2
12. rxn35656 | thiosulfate:quinone oxidoreductase | 2 H2S2O3 + Ubiquinone-9 <=> Tetrathionate + ubiquinol(9) | EC 1.8.5.2
13. rxn35657 | thiosulfate:quinone oxidoreductase | 2 H2S2O3 + Ubidecarenone <=> Tetrathionate + ubiquinol(10) | EC 1.8.5.2
14. rxn47262 | unnamed reaction | 2 H2S2O3 + Quinones <=> Tetrathionate | EC 1.8.5.2
15. rxn27263 | sulfite oxidase | H2O + Sulfite + 2 Cytochromes-C-Oxidized <=> Sulfate + 3 H+ + 2 Cytochromes-C-Reduced | EC 1.8.2.1

Classes: Sulfur Oxidation; Sulfur Compound Metabolism; Inorganic Nutrient Metabolism; Degradation/Utilization/Assimilation

Contains: sulfite oxidation I; sulfite oxidation II; thiosulfate oxidation II (via tetrathionate)